Reaction: viral precursor polyprotein (MNXM22433) + 4 H2O (WATER) = 5 viral precursor polyprotein fragments (MNXM22434)
Not balanced or not checked.
Compounds:
- viral precursor polyprotein (MNXM22433; metacycM:viral-precursor-polyprotein)
- H2O (WATER; mnx:WATER), H2O, charge 0, SMILES [H]O[H]
- viral precursor polyprotein fragments (MNXM22434; metacycM:viral-precursor-polyprotein-fragments)

The same reaction in each source database:
- MetaCyc: viral precursor polyprotein + 4 H2O => 5 viral precursor polyprotein fragments
- ModelSEED: 4 H2O + viral-precursor-polyprotein = 5 viral-precursor-polyprotein-fragments

Names: hepacivirin
EC numbers: 3.4.21.98 (hepacivirin)
Source identifiers: MetaCyc 3.4.21.98-RXN, ModelSEED rxn47979
MetaNetX MNXR115506
